MNXR159456: reaction in the MetaNetX namespace

Reaction: Glycerophosphoglycoglycerolipid + Phosphatidylglycerol dihexadecanoyl + D-alanine = Lipoteichoic acid
Not balanced or not checked.
Compounds:
- Glycerophosphoglycoglycerolipid (MNXM1093075; biggM:gpgl)
- Phosphatidylglycerol dihexadecanoyl (MNXM1093978; biggM:phosglcdihexdec)
- D-alanine (MNXM1105731; chebi:57416), C3H7NO2, charge 0, SMILES C[C@@H]([NH3+])C(=O)[O-]
- Lipoteichoic acid (MNXM1093317; biggM:lpteichoic)

The same reaction in each source database:
- BiGG LPTAB1: Lipoteichoic acid = D-Alanine + Glycerophosphoglycoglycerolipid + Phosphatidylglycerol dihexadecanoyl
